Complex: HU complex, variant hupAB
Organism: Escherichia coli K-12
Complex Portal accession: CPX-1958
Also called: HUab-DNA-complex; HUalpha/beta-DNA-complex; HU-DNA complex; HU-DNA binding complex; HU-DNA bending complex; dbha-dbhb complex
Assembly: Heterodimer

Non-sequence specific DNA binding protein complex that is capable of wrapping DNA forming nucleosome-like structures. May play a role in replication initiation, transcription, DNA repair and protect DNA against UV or gamma radiation. Binds with high affinity to structurally distorted, kinked or distorted DNA and double-stranded DNA containing a single-stranded break but also has a key architectural roles in DNA nucleoid compaction and in constraining negative supercoils in DNA via largely sequence-independent DNA binding. Introduces flexible bends (10-180 degrees) into DNA. HU also causes stiffening of DNA at high concentrations. Also binds to dnaA during replication initiation as does the alpha homodimer (CPX-1959). The alpha/beta heterodimer is predominantly present during the transition phase, end of exponential phase and stationary phase.

Properties: HU dimers adopt a secondary structures with two HU faces, each of which binds to different DNA duplexes. In the structurally specific DNA binding mode, HU recognizes a common structural motif defined by bends or kinks created by distortion whereas it binds to a linear DNA by locking the phosphate backbone. Subsequently oligomerizes through cooperative binding along the DNA strand.

Gene Ontology: double-stranded DNA binding (GO:0003690); DNA replication initiation (GO:0006270); DNA repair (GO:0006281); bacterial nucleoid DNA packaging (GO:0036386); HU-DNA complex (GO:1990178)

Components:
hupA (DNA-binding protein HU-alpha, UniProt P0ACF0), 1 copy
hupB (DNA-binding protein HU-beta, UniProt P0ACF4), 1 copy

PDB structures: 2o97
Evidence: physical interaction evidence used in manual assertion (ECO:0000353); intact:EBI-15626665
References: PMID 27482541